Regulon: stpA regulon
Organism: Escherichia coli K-12 MG1655
Source: CoryneRegNet 7
Regulator gene: b2669, DNA-binding transcriptional repressor StpA with RNA chaperone activity

Repressed targets (5):
Operon starting at b3723
  - bglG (b3723), transcriptional antiterminator BglG: experimental (RegulonDB)
  - bglB (b3721), cryptic 6-phospho-beta-glucosidase B: experimental (RegulonDB)
  - bglF (b3722), cryptic beta-glucoside specific PTS enzyme II/BglG kinase/BglG phosphatase: experimental (RegulonDB)
- leuO (b0076), DNA-binding transcriptional dual regulator LeuO: experimental (RegulonDB)
- stpA (b2669), DNA-binding transcriptional repressor StpA with RNA chaperone activity: experimental (RegulonDB)
